The Putative Bacterial Archaeal Holin (BAH) Family (TC 9.B.185)

Transporter Classification Database family. Class 9: Incompletely Characterized Transport Systems; subclass 9.B: Putative transport proteins.

No member of the BAH family has been characterized, but these proteins were retrieved when functionally characterized holin were BLASTED against the NCBI database. They belong to the DUF3054 family. This family may be related to family with TC# 1.E.43.